Grm8
Organism: Mus musculus
Protein name: Metabotropic glutamate receptor 8

Ligands in cell-cell communication lists:
Agt (Angiotensinogen): listed by NicheNet v1; predicted
Apln (Apelin): listed by NicheNet v1; predicted
Ccl19 (C-C motif chemokine 19): listed by NicheNet v1; predicted
Ccl20 (C-C motif chemokine 20): listed by NicheNet v1; predicted
Ccl21a (C-C motif chemokine 21a): listed by NicheNet v1; predicted
Ccl25 (C-C motif chemokine 25): listed by NicheNet v1; predicted
Ccl28 (C-C motif chemokine 28): listed by NicheNet v1; predicted
Ccl5 (C-C motif chemokine 5): listed by NicheNet v1; predicted
Cort (Cortistatin): listed by NicheNet v1; predicted
Cxcl1 (Growth-regulated alpha protein): listed by NicheNet v1; predicted
Cxcl10 (C-X-C motif chemokine 10): listed by NicheNet v1; predicted
Cxcl11 (C-X-C motif chemokine 11): listed by NicheNet v1; predicted
Cxcl12 (Stromal cell-derived factor 1): listed by NicheNet v1; predicted
Cxcl13 (C-X-C motif chemokine 13): listed by NicheNet v1; predicted
Cxcl16 (C-X-C motif chemokine 16): listed by NicheNet v1; predicted
Cxcl2 (C-X-C motif chemokine 2): listed by NicheNet v1; predicted
Cxcl5 (C-X-C motif chemokine 5): listed by NicheNet v1; predicted
Cxcl9 (C-X-C motif chemokine 9): listed by NicheNet v1; predicted
Gal (Galanin peptides): listed by NicheNet v1; predicted
Glu (made or released through Gls+Slc17a6+Slc17a7+Slc17a8): listed by NeuronChatDB; Neurotransmitter
Gm13306: listed by NicheNet v1; predicted
Hc: listed by NicheNet v1; predicted
Insl5 (Insulin-like peptide INSL5): listed by NicheNet v1; predicted
L-Glutamic acid: listed by MEBOCOST; metabolite receptor; PMID 26537360, 24392270
Npy (Pro-neuropeptide Y): listed by NicheNet v1; predicted
Pdyn (Proenkephalin-B): listed by NicheNet v1; predicted
Penk (Proenkephalin-A): listed by NicheNet v1; predicted
Pf4 (Platelet factor 4): listed by NicheNet v1; predicted
Phosphoserine: listed by MEBOCOST; metabolite receptor
Pmch (Pro-MCH): listed by NicheNet v1; predicted
Pnoc (Prepronociceptin): listed by NicheNet v1; predicted
Pomc (Pro-opiomelanocortin): listed by NicheNet v1; predicted
Ppbp: listed by NicheNet v1; predicted
Ppy (Pancreatic polypeptide prohormone): listed by NicheNet v1; predicted
Pyy (Peptide YY): listed by NicheNet v1; predicted
Rln3 (Relaxin-3): listed by NicheNet v1; predicted
Saa1 (Serum amyloid A-1 protein): listed by NicheNet v1; predicted
Slc17a6+Gls: listed by CellChatDB v2; Glutamate signalling; non-protein signaling; PMID 24155668, 14612154
Slc17a6+Gls2: listed by CellChatDB v2; Glutamate signalling; non-protein signaling; PMID 24155668, 14612154
Slc17a7+Gls: listed by CellChatDB v2; Glutamate signalling; non-protein signaling; PMID 24155668, 14612154
Slc17a7+Gls2: listed by CellChatDB v2; Glutamate signalling; non-protein signaling; PMID 24155668, 14612154
Slc17a8+Gls: listed by CellChatDB v2; Glutamate signalling; non-protein signaling; PMID 24155668, 14612154
Slc17a8+Gls2: listed by CellChatDB v2; Glutamate signalling; non-protein signaling; PMID 24155668, 14612154
Slc1a1+Gls: listed by CellChatDB v2; Glutamate signalling; non-protein signaling; PMID 24155668, 14612154
Slc1a1+Gls2: listed by CellChatDB v2; Glutamate signalling; non-protein signaling; PMID 24155668, 14612154
Slc1a2+Gls: listed by CellChatDB v2; Glutamate signalling; non-protein signaling; PMID 24155668, 14612154
Slc1a2+Gls2: listed by CellChatDB v2; Glutamate signalling; non-protein signaling; PMID 24155668, 14612154
Slc1a3+Gls: listed by CellChatDB v2; Glutamate signalling; non-protein signaling; PMID 24155668, 14612154
Slc1a3+Gls2: listed by CellChatDB v2; Glutamate signalling; non-protein signaling; PMID 24155668, 14612154
Slc1a6+Gls: listed by CellChatDB v2; Glutamate signalling; non-protein signaling; PMID 24155668, 14612154
Slc1a6+Gls2: listed by CellChatDB v2; Glutamate signalling; non-protein signaling; PMID 24155668, 14612154
Slc1a7+Gls: listed by CellChatDB v2; Glutamate signalling; non-protein signaling; PMID 24155668, 14612154
Slc1a7+Gls2: listed by CellChatDB v2; Glutamate signalling; non-protein signaling; PMID 24155668, 14612154
Sst (Somatostatin): listed by NicheNet v1; predicted